Yersiniabactin (cpd08829) in ModelSEED biochemistry

formula C21H26N3O4S3, charge -1, mass 480.0; SMILES CC(C)(C1=N[C@@](C)(C(=O)[O-])CS1)[C@H](O)[C@@H]1CSC([C@H]2CSC(c3ccccc3O)=N2)N1; InChIKey JHYVWAMMAMCUIR-VQNLDRKJSA-M

KEGG C12038; MetaCyc CPD-9991

Formed in:
- NADPH + 3 S-Adenosyl-L-methionine + 8 H+ + Malonyl-CoA + 3 L-Cysteine + salicylate-adenylate => 8 H2O + NADP + CoA + AMP + 3 S-Adenosyl-homocysteine + Yersiniabactin (rxn21403)
- 6 NADPH + 3 S-Adenosyl-L-methionine + 3 H+ + Malonyl-CoA + 3 L-Cysteine + salicylate-adenylate => 8 H2O + 6 NADP + CoA + AMP + Yersiniabactin (rxn44229)